PGC: innate immunity interactions
Curated in InnateDB. Organism: Homo sapiens.

Cleavage reaction involving CAMP and PGC (cleavage; PGC as enzyme, CAMP as enzyme target; CAMP dna). protease assay, seminal plasma, PMID 12759353
EGR1 interacts with PGC (physical association; PGC dna). chromatin immunoprecipitation assay, prostate cancer cell line, PMID 19032775